Reaction: H+ + NADPH + O2 + Androst-4-ene-3,17-dione <-> H2O + NADP+ + Formate + Estrone (SABIO-RK)